Hypothetical schematic representation of the synergistic anticancer effects of the combination of PPAR ligands plus other agents
Synergistic Effects of PPARγ Ligands and Retinoids in Cancer Treatment. Masahito Shimizu, et al. PPAR Res. 2008;2008:181047. PMC2408709, Figure 3

A hypothetical schematic representation of the synergistic anticancer effects of the combination of PPAR ligands plus other agents. When PPARs are activated by ligand binding, they are able to heterodimerize with RXR and activate the target gene expression by binding to the PPRE element. Therefore, the retinoids which bind to RXR may be the most preferable partner for the PPAR agonists (A). However, in some types of cancers, the MAPK pathway phosphorylates RXRα, and the accumulated nonfunctional p-RXRα interferes with the function of the remaining normal RXRα, thereby promoting the growth of cancer cells. The activation of RTKs by their specific ligands (growth factors) can play a critical role in the stimulation of the MAPK pathway. Therefore, the agents which target the activation of RTKs (B) and/or the MAPK pathway (C) restore the function of RXRα as a master regulator of nuclear receptors in cancer cells and this will support the synergistic growth inhibition by PPAR and RXR ligands in cancer cells. The HDACs enforce a tight chromatin structure and thereby repress the transcription of target genes controlled by PPAR/RXR. Therefore, the combination of a PPAR agonist plus an HDAC inhibitor is more efficient to inhibit the growth of cancer cells (D). Finally, the conventional chemotherapeutic agents also cause synergistic or enhancing effects to inhibit cancer cell growth by the combination of PPAR ligands (E). L: ligand.

Candidate Homo sapiens genes, from OCR of the figure and alias matching: SIRT3, HDAC4, HDAC2, SIRT6, HDAC1, MAPK3, HDAC6, SIRT4, MAPK1, HDAC10, SIRT1, SIRT5, SIRT2, RXRA, HDAC9, MAPK14, HDAC3, HDAC5, MAPK10, HDAC7, HDAC8, PPARD, PPARG, MAPK13, MAPK12, SIRT7, HDAC11, PPARA, MAPK8, MAPK11, MAPK9
